Cysteine Metabolism in Escherichia coli W
Subsystem of iEC1364_W, a genome-scale metabolic model of Escherichia coli W. It holds 13 reactions and 25 genes.
The model file names no subsystems; reactions are grouped by the subsystem or pathway that their identifiers have in BiGG, VMH, KEGG or MetaCyc, so a group may be only a fragment of its pathway.

reaction | equation | compartment | EC | gene rule | PMID
AMPTASECG: Alanyl aminopeptidase (cys-gly) | Cys Gly + H2O -> L-Cysteine + Glycine | cytosol | 3.4.11.2, 3.4.13.18, 3.4.11.23, 3.4.11.1, 3.4.13.- | pepD [ECW_m0351] or pepN [ECW_m1042] or pepA [ECW_m4620] or pepB [ECW_m2749] | -
CYSDS: Cysteine Desulfhydrase | L-Cysteine + H2O -> Hydrogen sulfide + Ammonium + Pyruvate | cytosol | 4.4.1.28, 4.4.1.8, 4.4.1.1 | tnaA [ECW_m4007] or metC [ECW_m3279] | -
CYSS: Cysteine synthase | O-Acetyl-L-serine + Hydrogen sulfide -> Acetate + L-Cysteine + H+ | cytosol | 2.5.1.47, 2.5.1.65 | cysK [ECW_m2643] or cysM [ECW_m2649] | -
CYSSADS: L-cysteine sulfinic acid desulfurase | 3-Sulfino-L-alanine + 2 H+ -> L-Alanine + Sulfur dioxide | cytosol | 4.1.1.12, 4.4.1.1 | csdA [ECW_m3021] | -
CYSDDS: D-cysteine desulfhydrase | D-Cysteine + H2O -> Hydrogen sulfide + Ammonium + Pyruvate | cytosol | 4.4.1.15 | dcyD [ECW_m2093] | -
MCPST: 3-mercaptopyruvate sulfurtransferase | Hydrogen cyanide + Mercaptopyruvate -> H+ + Pyruvate + Thiocyanate | cytosol | 2.8.1.2 | sseA [ECW_m2746] | -
SADT2: Sulfate adenyltransferase | ATP + GTP + H2O + Sulfate -> Adenosine 5'-phosphosulfate + GDP + Phosphate + Diphosphate | cytosol | 2.7.7.4 | cysN [ECW_m2957] and cysD [ECW_m2958] | -
ADSK: Adenylyl-sulfate kinase | Adenosine 5'-phosphosulfate + ATP -> ADP + H+ + 3'-Phosphoadenylyl sulfate | cytosol | 2.7.1.25 | cysC [ECW_m2956] | -
PAPSR: Phosphoadenylyl-sulfate reductase (thioredoxin) | 3'-Phosphoadenylyl sulfate + Reduced thioredoxin -> 2 H+ + Adenosine 3',5'-bisphosphate + Sulfite + Oxidized thioredoxin | cytosol | 1.8.4.8 | (cysH [ECW_m2970] and trxC [ECW_m2811]) or (cysH [ECW_m2970] and trxA [ECW_m4079]) | -
BPNT: 3',5'-bisphosphate nucleotidase | H2O + Adenosine 3',5'-bisphosphate -> AMP + Phosphate | cytosol | 3.1.3.7, 3.1.3.97 | cysQ [ECW_m4578] | -
SULR: Sulfite reductase (NADPH2) | 5 H+ + 3 NADPH + Sulfite -> 3 H2O + Hydrogen sulfide + 3 NADP+ | cytosol | 1.8.1.2 | cysI [ECW_m2971] and cysJ [ECW_m2972] | -
PAPSR2: Phosphoadenylyl-sulfate reductase (glutaredoxin) | Glutaredoxin (reduced) + 3'-Phosphoadenylyl sulfate -> Glutaredoxin (oxidized) + 2 H+ + Adenosine 3',5'-bisphosphate + Sulfite | cytosol | 1.8.4.8 | (cysH [ECW_m2970] and grxA [ECW_m0957]) or (cysH [ECW_m2970] and grxB [ECW_m1171]) or (cysH [ECW_m2970] and grxD [ECW_m1821]) or (cysH [ECW_m2970] and grxC [ECW_m3889]) | -
SERAT: Serine O-acetyltransferase | Acetyl-CoA + L-Serine <-> O-Acetyl-L-serine + CoA | cytosol | 2.3.1.30 | cysE [ECW_m3886] | -

Genes: cysC, pepD, pepN, pepA, pepB, cysQ, cysK, cysM, csdA, dcyD, tnaA, metC, sseA, cysH, trxC, trxA, grxA, grxB, grxD, grxC, cysN, cysD, cysE, cysI, cysJ